# ispE, 4-diphosphocytidyl-2-C-methylerythritol kinase (Escherichia coli K-12)

Lipid-related gene in the LIPID MAPS Proteome Database (LMP007569). Gene ID 945774. UniProt P62615.

Synonyms: ECK1196; JW1199; ipk; ychB
Summary: [More information is available at EcoCyc: EG11294].
Catalytic Activity: ATP + 4-(cytidine 5'-diphospho)-2-C-methyl-D- erythritol = ADP + 2-phospho-4-(cytidine 5'-diphospho)-2-C-methyl- D-erythritol.
Function: Catalyzes the phosphorylation of the position 2 hydroxy group of 4-diphosphocytidyl-2C-methyl-D-erythritol. Phosphorylates isopentenyl phosphate at low rates. Also acts on isopentenol, and, much less efficiently, dimethylallyl alcohol. Dimethylallyl monophosphate does not serve as a substrate.
Pathway: Isoprenoid biosynthesis; isopentenyl diphosphate biosynthesis via DXP pathway; isopentenyl diphosphate from 1- deoxy-D-xylulose 5-phosphate: step 3/6.
Similarity: Belongs to the GHMP kinase family. IspE subfamily. {ECO:0000305}.
Subunit: Homodimer. {ECO:0000250}.
KEGG pathways: Biosynthesis of secondary metabolites; C5 isoprenoid biosynthesis, non-mevalonate pathway; Metabolic pathways; Terpenoid backbone biosynthesis
BioCyc pathways: methylerythritol phosphate pathway; superpathway of geranylgeranyl diphosphate biosynthesis II (via MEP); taxadiene biosynthesis (engineered)
GO function: 4-(cytidine 5'-diphospho)-2-C-methyl-D-erythritol kinase activity (IDA); ATP binding (IDA)
GO process: isopentenyl diphosphate biosynthetic process, methylerythritol 4-phosphate pathway (IEA); terpenoid biosynthetic process (IEA); ubiquinone biosynthetic process (IDA)
Domains: 4-diphosphocytidyl-2C-methyl-D-erythritol kinase; GHMP kinase N-terminal domain; GHMP kinase, C-terminal domain; Ribosomal protein S5 domain 2-type fold; Ribosomal protein S5 domain 2-type fold, subgroup